Reaction: 4-Carboxy-4-hydroxy-2-oxoadipate <=> (1E,3E)-4-Hydroxybuta-1,3-diene-1,2,4-tricarboxylate + H2O
KEGG reaction R04399

Equation:
4-Carboxy-4-hydroxy-2-oxoadipate <=> (1E,3E)-4-Hydroxybuta-1,3-diene-1,2,4-tricarboxylate + H2O

Compounds:
* H2O (C00001, H2O)
* 4-Carboxy-4-hydroxy-2-oxoadipate (C04115, C7H8O8)
* (1E,3E)-4-Hydroxybuta-1,3-diene-1,2,4-tricarboxylate (C04324, C7H6O7)

Substrate-product pairs:
* 4-Carboxy-4-hydroxy-2-oxoadipate / (1E,3E)-4-Hydroxybuta-1,3-diene-1,2,4-tricarboxylate (RC03118)

Enzymes:
* (EC 4.2.1.-)
